Transport systems of one family in the Transporter Classification Database (Putative transport proteins).

Putative holin of 167 aas and 2 TMSs
  Example: Holin of Bacteroides fragilis [Bacteroidetes]
  Substrates: molecule
  Protein: Q5CZE3 - Putative integral membrane protein - Bacteroides fragilis (strain ATCC 25285 / NCTC 9343) - 2 TMS

Putative holin of 168 aas and 2 TMSs
  Example: Holin of Bacteroides salanitronis [Bacteroidetes]
  Substrates: molecule
  Protein: F0R7G3 - Membrane-flanked domain DUF304 - Bacteroides salanitronis (strain DSM 18170 / JCM 13567 / BL78) - 1 TMS

Putative holin of 174 aas
  Example: Holin of Roseifoexus castenhalzii [Chloroflexi]
  Substrates: molecule
  Protein: A7NHW5 - Membrane-flanked domain - Roseiflexus castenholzii (strain DSM 13941 / HLO8)

Putative holin of 129 aas and 1 TMS
  Example: Holin of Cupriavidus (Ralstonia) metallidurans [Proteobacteria]
  Substrates: molecule
  Protein: Q1LGU6 - Uncharacterized protein - Ralstonia metallidurans (strain CH34 / ATCC 43123 / DSM 2839) - 1 TMS

Putative holin of 161 aas and 1 TMS
  Example: Holin of Opitutus terrae [Verrucomicrobia]
  Substrates: molecule
  Protein: B1ZYR2 - Uncharacterized protein - Opitutus terrae (strain DSM 11246 / PB90-1) - 1 TMS

Putative holin of 208 aas and 2 TMSs
  Example: Holin of Pirellula staleyi [Planctomycetes]
  Substrates: molecule
  Protein: D2R5K9 - Membrane-flanked domain protein - Pirellula staleyi (strain ATCC 27377 / DSM 6068 / ICPB 4128) - 2 TMS

Uncharacterized protein of 180 aas and 2 N-terminal adjacent TMSs, folllowed by about 100 residues comprising a hydrophilic bacterial PH (pleckstrin homology)-like domain (pfam03703), present in bacterial membrane proteins PH domains are ubiquitous, and form a dome-shaped, oligomeric ring with C(5) symmetry (Xu et al. 2010).
  Example: UP of Candidatus Thorarchaeota archaeon AB_25
  Protein: OLS31059 - OLS31059.1 hypothetical protein ThorAB25_05760 - Candidatus Thorarchaeota archaeon AB_25 - 2 TMS

Uncharacterized membrane-flanked domain-containing protein of 171 aas and 2 TMSs.
  Example: UP of Halovivax asiaticus
  Protein: M0BGB8 - Membrane-flanked domain-containing protein - Halovivax asiaticus JCM 14624 - 2 TMS

Uncharacterized protein of 481 aas and 6 TMSs in a 2 + 2 + 2 TMS arrangement with an probable HP-like domain between the 3 pairs of TMSs.
  Example: UP of Amycolatopsis ruanii
  Protein: WP_116109431.1 - hypothetical protein - Amycolatopsis ruanii - 5 TMS

Uncharacterized protein of 161 aas and 2 TMSs. The two TMSs show 42% identity with TMSs 9 - 10 of the 12 TMS protein with TC# 3.A.1.147.8.
  Example: UP of Planctomycetes bacterium
  Protein: OHB97472.1 - hypothetical protein A2Z57_13320 - Planctomycetes bacterium RIFCSPHIGHO2_12_39_6 - 2 TMS

Uncharacterized protein of 159 aas and 2 TMSs
  Example: UP of Rathayibacter toxicus
  Protein: AJM78027.1 - hypothetical protein TI83_08900 - Rathayibacter toxicus - 2 TMS

PH domain-containing protein of 312 aas and 2 TMSs which are not adjacent to each other.
  Example: PH domain protein of Opitutus terrae
  Protein: B1ZTG9 - Membrane-flanked domain - Opitutus terrae (strain DSM 11246 / JCM 15787 / PB90-1) - 2 TMS

Together, these records describe The Putative Holin-2 (PH-2) Family (TC 9.B.154).